MNXR173137: cellobiose:phosphate alpha-D-glucosyltransferase

Reaction: beta-D-glucose + alpha-D-glucose 1-phosphate = beta-cellobiose + phosphate
Mass and charge balanced.
Compounds:
- beta-D-glucose (MNXM1364060; chebi:15903), C6H12O6, charge 0, SMILES OC[C@H]1O[C@@H](O)[C@H](O)[C@@H](O)[C@@H]1O
- alpha-D-glucose 1-phosphate (MNXM1364214; chebi:58601), C6H11O9P, charge -2, SMILES O=P([O-])([O-])O[C@H]1O[C@H](CO)[C@@H](O)[C@H](O)[C@H]1O
- beta-cellobiose (MNXM726890; chebi:36217), C12H22O11, charge 0, SMILES OC[C@H]1O[C@@H](O[C@H]2[C@H](O)[C@@H](O)[C@H](O)O[C@@H]2CO)[C@H](O)[C@@H](O)[C@@H]1O
- phosphate (MNXM9; chebi:43474), HO4P, charge -2, SMILES [H]OP(=O)([O-])[O-]
EC numbers: 2.4.1.20 (cellobiose phosphorylase)

The same reaction in each source database:
- ModelSEED rxn15098 (cellobiose:phosphate alpha-D-glucosyltransferase; R00952; cellobiose phosphorylase): Phosphate + beta-Cellobiose = Glucose-1-phosphate + beta-D-Glucose
